# C1x-C2x:*-*:C1z+C2x-C1z+C2x; C2x-C1y:*-O1a:C1z+C2x-C1z+C2x
KEGG reaction class RC01591 (atom-type changes at the reaction centre, the different atoms and the matched atoms)

[Substrate-product pairs]
* Gibberellin A3 / Gibberellin A5
* 2,3-Dehydro-gibberellin A9 / Gibberellin A7

[Reactions]
* Gibberellin A5 <=> Gibberellin A3 (R06347)
* 2,3-Dehydro-gibberellin A9 <=> Gibberellin A7 (R06350)

[Pathways]
* Diterpenoid biosynthesis (rn00904)
* Biosynthesis of secondary metabolites (rn01110)
